Reaction: a 7,8-dihydrofolate + formate + ATP = ADP + phosphate
Not balanced or not checked.
Compounds:
- a 7,8-dihydrofolate (MNXM1101092; metacycM:DIHYDROFOLATE-GLU-N), C19H19N7O5*, charge -1, SMILES [*]C(=O)CC[C@H](NC(=O)C1=CC=C(NCC2=NC3=C(N=C(N)NC3=O)NC2)C=C1)C(=O)[O-]
- formate (MNXM39; chebi:15740), CHO2, charge -1, SMILES [H]C(=O)[O-]
- ATP (MNXM3; chebi:30616), C10H12N5O13P3, charge -4, SMILES NC1=NC=NC2=C1N=CN2[C@@H]1O[C@H](COP(=O)([O-])OP(=O)([O-])OP(=O)([O-])[O-])[C@@H](O)[C@H]1O
- ADP (MNXM40333; chebi:456216), C10H12N5O10P2, charge -3, SMILES NC1=NC=NC2=C1N=CN2[C@@H]1O[C@H](COP(=O)([O-])OP(=O)([O-])[O-])[C@@H](O)[C@H]1O
- phosphate (MNXM9; chebi:43474), HO4P, charge -2, SMILES [H]OP(=O)([O-])[O-]

The same reaction in each source database:
- ModelSEED: ATP + Formate + DIHYDROFOLATE-GLU-N = ADP + Phosphate

Names: formate--dihydrofolate ligase
EC numbers: 6.3.4.17 (formate--dihydrofolate ligase)
Source identifiers: ModelSEED rxn47184
MetaNetX MNXR187313
